RPL8: pathway-derived functional interactions
Reactome functional interaction network. Organism: Homo sapiens.

RPL8 acts on [catalysis, same complex, shared input] EEF1A1.
RPL8 acts on [catalysis] EIF2S1, EIF2S2, EIF2S3.
RPL8 acts on and is acted on by [catalysis, same complex, shared input] FAU, RPL10, RPL10A, RPL11, RPL12, RPL13, RPL13A, RPL14, RPL15, RPL17, RPL18, RPL18A, RPL19, RPL21, RPL22, RPL23, RPL23A, RPL24, RPL26, RPL27, RPL27A, RPL28, RPL29, RPL3, RPL30, RPL31, RPL32, RPL34, RPL35, RPL35A, RPL36, RPL36A, RPL37, RPL37A, RPL38, RPL39, RPL4, RPL41, RPL5, RPL6, RPL7, RPL7A, RPL9, RPLP0, RPLP1, RPLP2, RPS10, RPS11, RPS12, RPS13, RPS14, RPS15, RPS15A, RPS16, RPS17, RPS18, RPS19, RPS2, RPS20, RPS21, RPS23, RPS24, RPS25, RPS26, RPS27, RPS27A, RPS28, RPS29, RPS3, RPS3A, RPS4X, RPS4Y1, RPS5, RPS6, RPS7, RPS8, RPS9, RPSA, UBA52.
RPL8 is acted on by [activation] DNAJC3, GRSF1.
RPL8 is acted on by [catalysis, same complex, shared input] SECISBP2.
RPL8 is acted on by [catalysis] RIOX1, SEC11A, SEC11C, SPCS1, SPCS2, SPCS3.
RPL8 is functionally linked, without direction, to [same complex, shared input] CASC3, DDOST, EEFSEC, EIF4A3, EIF4G1, EIF5B, ETF1, GSPT1, GSPT2, IMPACT, MAGOH, MAGOHB, NCBP1, NCBP2, PABPC1, PPP2CA, PPP2R1A, PPP2R2A, RBM8A, RNPS1, RPN1, RPN2, SEC61B, SEC61G, SMG1, SMG5, SMG6, SMG7, SMG8, SMG9, SRP14, SRP19, SRP54, SRP68, SRP72, SRP9, SRPRA, SRPRB, SSR1, SSR2, SSR3, SSR4, TRAM1, UPF1, UPF2, UPF3A, UPF3B.
RPL8 is functionally linked, without direction, to [same complex] EIF2AK4, GCN1.
RPL8 is functionally linked, without direction, to [shared input] DCP1A, EEF2, EIF1AX, PNRC2.